# 3,4-Dihydroxy-2-methy-4-[(2E,6E)-farnesyl]-3,4-dihydroquinoline 1-oxide
KEGG compound C21142

Properties:
  Formula: C25H35NO3
  Exact mass: 397.2617
  Mol weight: 397.55

Reactions:
  3,4-Dihydroxy-2-methy-4-[(2E,6E)-farnesyl]-3,4-dihydroquinoline 1-oxide + NAD+ <=> 4-Hydroxy-2-methyl-3-oxo-4-[(2E,6E)-farnesyl]-3,4-dihydroquinoline 1-oxide + NADH + H+ (R11147, EC 1.1.1.394)
  Aurachin B + H2O <=> 3,4-Dihydroxy-2-methy-4-[(2E,6E)-farnesyl]-3,4-dihydroquinoline 1-oxide (R11148, EC 1.1.1.394)

Cross-references:
  PubChem: 313046622
